# Sclerenchyma, tissue not stated

Organism: Oryza sativa
Source: GreenCells
Tissue: tissue not stated

Published markers (8):
- LOC_Os02g41780: -; PCMDB
- LOC_Os06g08120: -; PCMDB
- LOC_Os07g44090: -; PCMDB
- LOC_Os08g01190: -; PCMDB
- LOC_Os08g02300: -; PCMDB
- LOC_Os12g01560: -; PCMDB
- Os01g0706850: -; PCMDB
- Os02g0792600: -; PCMDB
